# Ifng
Organism: Mus musculus
Protein name: Interferon gamma

Receptors in cell-cell communication lists:
1. Ifngr1 (Interferon gamma receptor 1): listed by Baccin 2020, Cain 2020, CellTalkDB, ConnectomeDB2025, Ding 2016, NicheNet v1, OmniPath ligrecextra, Skelly 2018, Yuzwa 2016; inferred from the human pair; stimulation; Cytokine; secreted ligand; curators' verdict: correct; PMID 24597649, 10811850, 10986460, 11250200, 12165521, 12438563, 7617032, 7673114, 16110316, 16237089, 7514165, 9111318, 30814731, 17145710, 20304997, 10860730, 8631301, 33961781, 7510216, 16467876, 7615558, 18591661, 15530433, 23898330, 1396683, 15143187, 18988627, 12915721, 29145629, 23331499, 8550631
2. Ifngr2: listed by Baccin 2020, Cain 2020, CellTalkDB, NicheNet v1, Skelly 2018, Yuzwa 2016; Cytokine; secreted ligand; curators' verdict: correct; PMID 24597649, 10811850, 7673114
3. Ifngr1+Ifngr2: listed by CellChatDB v2, LIANA mouse consensus; IFN-II signalling; secreted signaling; KEGG: mmu04060
4. Mpl (Thrombopoietin receptor): listed by LIANA mouse consensus
5. Ptpn6 (Tyrosine-protein phosphatase non-receptor type 6): listed by NicheNet v1; predicted
6. Q63953: listed by OmniPath ligrecextra; stimulation; PMID 7673114, 12438563, 7514165, 10811850, 16237089, 9111318, 30814731, 20304997, 8631301, 7510216, 16467876, 7615558, 18591661, 10986460, 15530433, 15143187, 1396683, 7617032, 18988627, 12915721, 29145629, 23331499, 8550631